Curated chemical-gene interactions, Comparative Toxicogenomics Database
Organism: Rattus norvegicus

Effects on cell and tissue processes:
- the compound results in increased activation of cysteine-type endopeptidase activity involved in apoptotic process, in Hepatocytes, Cells, Cultured (PMID 29655783)
- the compound results in decreased ATP biosynthetic process, in Hepatocytes, Cells, Cultured (PMID 29655783)
- the compound results in increased cell death, in Hepatocytes, Cells, Cultured (PMID 29655783)

Compound: dabrafenib (MeSH C561627)
